# ydaO-yuaA regulon

Organism: Mycobacterium abscessus ATCC 19977
Source: RegPrecise 3
Regulator type: RNA regulatory element
Size: 1 genes in 1 operons
Method: comparative genomics reconstruction; positions are relative to the first gene's start codon

Regulated operons:
- rpfA. Element: CCATACCCGCGCACC... at -217 (score 54). Genes: rpfA (MAB_0869c): Probable resuscitation-promoting factor RpfA.

Biological process: Osmotic stress response; Cell wall metabolism
Regulator family: RF00379
Regulog: ydaO-yuaA - Mycobacteriaceae
